FCAR (Homo sapiens): relations recorded in PhosphoSitePlus

FCAR has its phosphorylation controlled by GSK3B [PMID 30766540].